# CRBN
Type: protein
Organism: Homo sapiens
Identifier: Q96SW2
Protein name: Protein cereblon

Curated causal relations that act on it:
2-(2,6-dioxopiperidin-3-yl)-1H-isoindole-1,3(2H)-dione (chemical) up-regulates the activity of CRBN by chemical activation.
  Evidence (PMID 20223979; Homo sapiens): We identified cereblon (CRBN) as a thalidomide-binding protein. CRBN forms an E3 ubiquitin ligase complex with damaged DNA binding protein 1 (DDB1) and Cul4A that is important for limb outgrowth and expression of the fibroblast growth factor Fgf8 in zebrafish and chicks

lenalidomide (chemical) up-regulates the activity of CRBN by chemical activation.
  Evidence (PMID 26131937; Homo sapiens): Lenalidomide, like thalidomide and pomalidomide, binds CRBN and induces degradation of specific substrates

FBXO7 (F-box only protein 7) destabilizes CRBN by binding.
  Evidence (PMID 30026574; Homo sapiens, MM-1 cell): We have shown that CRBN is also targeted for degradation by SCFFbxo7 ubiquitin ligase.

lenalidomide (chemical) down-regulates the activity of CRBN by chemical inhibition.
  Evidence (PMID 22552008; Homo sapiens): Our biophysical, biochemical and gene silencing studies show that CRBN is a proximate, therapeutically important molecular target of lenalidomide and pomalidomide.

pomalidomide (chemical) down-regulates the activity of CRBN by chemical inhibition.
  Evidence (PMID 22552008; Homo sapiens, HEK-293 cell): Our biophysical, biochemical and gene silencing studies show that CRBN is a proximate, therapeutically important molecular target of lenalidomide and pomalidomide.

thalidomide (chemical) down-regulates the activity of CRBN by chemical inhibition.
  Evidence (PMID 20223979; Homo sapiens): Here, we identified cereblon (CRBN) as a thalidomide-binding protein. CRBN forms an E3 ubiquitin ligase complex with damaged DNA binding protein 1 (DDB1) and Cul4A that is important for limb outgrowth and expression of the fibroblast growth factor Fgf8 in zebrafish and chicks. Thalidomide initiates its teratogenic effects by binding to CRBN and inhibiting the associated ubiquitin ligase activity.

Cullin 1-RBX1-Skp1 (complex: RBX1, SKP1, CUL1) destabilizes CRBN by polyubiquitination.
  Evidence (PMID 30026574; Homo sapiens, MM-1 cell): We have shown that CRBN is also targeted for degradation by SCFFbxo7 ubiquitin ligase.